3-hydroxybutyrate dehydrogenase
Rhea reaction RHEA:20521

Enzyme classification: EC 1.1.1.30, 3-hydroxybutyrate dehydrogenase
Equation: (R)-3-hydroxybutanoate + NAD(+) = acetoacetate + NADH + H(+)
Participants:
- (R)-3-hydroxybutanoate [(R)-3-hydroxybutyrate]: CHEBI:10983; formula C4H7O3, charge -1; SMILES C[C@@H](O)CC(=O)[O-]
- NAD(+) [NAD(1−)]: CHEBI:57540; formula C21H26N7O14P2, charge -1; SMILES NC(=O)c1ccc[n+]([C@@H]2O[C@H](COP(=O)([O-])OP(=O)([O-])OC[C@H]3O[C@@H](n4cnc5c(N)ncnc54)[C@H](O)[C@@H]3O)[C@@H](O)[C@H]2O)c1
- acetoacetate: CHEBI:13705; formula C4H5O3, charge -1; SMILES CC(=O)CC(=O)[O-]
- NADH [NADH(2−)]: CHEBI:57945; formula C21H27N7O14P2, charge -2; SMILES NC(=O)C1=CN([C@@H]2O[C@H](COP(=O)([O-])OP(=O)([O-])OC[C@H]3O[C@@H](n4cnc5c(N)ncnc54)[C@H](O)[C@@H]3O)[C@@H](O)[C@H]2O)C=CC1
- H(+) [hydron]: CHEBI:15378; formula H, charge 1; SMILES [H+]
Reaction SMILES (left to right): C[C@@H](O)CC(=O)[O-].NC(=O)C1=CC=C[N+]([C@@H]2O[C@H](COP(=O)([O-])OP(=O)([O-])OC[C@H]3O[C@@H](N4C=NC5=C4N=CN=C5N)[C@H](O)[C@@H]3O)[C@@H](O)[C@H]2O)=C1>>CC(=O)CC(=O)[O-].NC(=O)C1=CN([C@@H]2O[C@H](COP(=O)([O-])OP(=O)([O-])OC[C@H]3O[C@@H](N4C=NC5=C4N=CN=C5N)[C@H](O)[C@@H]3O)[C@@H](O)[C@H]2O)C=CC1.[H+]
Status: approved, chemically balanced.
Gene Ontology function: GO:0003858 3-hydroxybutyrate dehydrogenase activity
Cross-references: Reactome R-HSA-5696457.2; Reactome R-HSA-73920.3; Reactome R-HSA-73912.3; MetaCyc 3-HYDROXYBUTYRATE-DEHYDROGENASE-RXN; KEGG R01361
Specific form of: a secondary alcohol + NAD(+) = a ketone + NADH + H(+) (RHEA:10740)

Enzymes curated in Swiss-Prot (15 proteins, 11 organisms):
- Homo sapiens (Human): BDH1, D-beta-hydroxybutyrate dehydrogenase, mitochondrial (Q02338; by similarity); BDH2, Dehydrogenase/reductase SDR family member 6 (Q9BUT1; experimental; PMID:16380372)
- Rattus norvegicus (Rat): Bdh2, Dehydrogenase/reductase SDR family member 6 (D4A1J4; by similarity); Bdh1, D-beta-hydroxybutyrate dehydrogenase, mitochondrial (P29147; experimental; PMID:1567834)
- Aquarana catesbeiana (American bullfrog) (Rana catesbeiana): bdh2, Dehydrogenase/reductase SDR family member 6 (C1C4R8; by similarity)
- Bos taurus (Bovine): BDH1, D-beta-hydroxybutyrate dehydrogenase, mitochondrial (Q02337; by similarity); BDH2, Dehydrogenase/reductase SDR family member 6 (Q3T046; by similarity)
- Cupriavidus necator (strain ATCC 17699 / DSM 428 / KCTC 22496 / NCIMB 10442 / H16 / Stanier 337) (Ralstonia eutropha): hbdH1, D-beta-hydroxybutyrate dehydrogenase (Q9X6U2)
- Danio rerio (Zebrafish) (Brachydanio rerio): bdh2, Dehydrogenase/reductase SDR family member 6 (Q561X9; by similarity)
- Gallus gallus (Chicken): BDH1, D-beta-hydroxybutyrate dehydrogenase, mitochondrial (Q5ZJZ5; by similarity)
- Mesocricetus auratus (Golden hamster): BDH1, D-beta-hydroxybutyrate dehydrogenase, mitochondrial (P86198; by similarity)
- Mus musculus (Mouse): Bdh1, D-beta-hydroxybutyrate dehydrogenase, mitochondrial (Q80XN0; by similarity); Bdh2, Dehydrogenase/reductase SDR family member 6 (Q8JZV9; by similarity)
- Rhizobium meliloti (strain 1021) (Ensifer meliloti) (Sinorhizobium meliloti): bdhA, D-beta-hydroxybutyrate dehydrogenase (O86034)
- Xenopus laevis (African clawed frog): bdh2, Dehydrogenase/reductase SDR family member 6 (Q3KPT7; by similarity)

Literature: PMID:16380372, PMID:18826626, PMID:1639787
